Ortholog: neuronal PAS domain-containing protein 1/3
KEGG ortholog K09098
Symbol: NPAS1_3

[Functional classification]
* KEGG Orthology (KO) > Brite Hierarchies > Protein families: genetic information processing > Transcription factors
* Transcription factors > Eukaryotic type > Basic helix-loop-helix (bHLH) > Factors with PAS domain

[Genes in model organisms]
* Homo sapiens (human): NPAS1, NPAS3
* Mus musculus (house mouse): Npas1, Npas3
* Drosophila melanogaster (fruit fly): trh
* Rattus norvegicus (rat): Npas3, Npas1
* Danio rerio (zebrafish): npas1, npas3

[References]
* Zhou YD et al. Molecular characterization of two mammalian bHLH-PAS domain proteins selectively expressed in the central nervous system. Proc Natl Acad Sci U S A 94:713-8 (1997) PMID:9012850
* Kamnasaran D et al. Disruption of the neuronal PAS3 gene in a family affected with schizophrenia. J Med Genet 40:325-32 (2003) doi:10.1136/jmg.40.5.325
